MNXR135032: reaction in the MetaNetX namespace

Reaction: Protein = L-Arginyl-tRNA
Not balanced or not checked.
Compounds:
- Protein (MNXM733324; seedM:cpd11463)
- L-Arginyl-tRNA (MNXM741231; seedM:cpd12036)

The same reaction in each source database:
- ModelSEED rxn05785: Protein = L-Arginyl-tRNA
